CNPY3 (Homo sapiens): relations recorded in Comparative Toxicogenomics Database
Pathway Commons computed the links between genes from records about chemicals. Many just mean that two genes share a chemical or a treatment in the cited papers.

CNPY3 has its expression controlled by INS [PMID 28628672]; NOG [PMID 27188386].
CNPY3 is affected by 3-isobutyl-1-methyl-7H-xanthine [PMID 28628672]; Delta(9)-tetrahydrocannabinol [PMID 29691375]; N(alpha)-methyl-L-tryptophan [PMID 31054353]; Selenium [PMID 19244175]; Vitamin E [PMID 19244175]; acrylamide [PMID 32763439]; all-trans-retinoic acid [PMID 16054129, 33167477]; avobenzone [PMID 31016361]; benzo[a]pyrene [PMID 27901495]; bisphenol A [PMID 28628672, 31601247]; copper(II) sulfate [PMID 19549813]; dexamethasone [PMID 28628672]; dorsomorphin [PMID 27188386]; doxorubicin [PMID 29803840]; fenpyroximate [PMID 33512557]; fulvestrant [PMID 31601247]; indometacin [PMID 28628672]; ivermectin [PMID 32959892]; methyl methanesulfonate [PMID 23649840]; paracetamol [PMID 22230336]; phenylmercury acetate [PMID 26272509, 27188386]; valproic acid [PMID 15901671, 23179753, 25979313, 28001369].